Pathway figure: Toll-Like Receptor Signaling in the Establishment and Function of the Immune System
Paper: Toll-Like Receptor Signaling in the Establishment and Function of the Immune System. Jahnavi Aluri, et al. Cells. 2021 Jun;10(6):1374. PMC8228919, F1
Text mining of the figure suggests these Homo sapiens genes: MYD88, UNC93B1, TBK1, IRF3, TRAF3, IRF7, TLR3, TLR8, TLR9, TLR7, IRAK4, IRAK1, IRAK2, TRAF6, TLR1, TLR2, TLR6, TLR4
Text mining of the figure suggests these Mus musculus genes: Myd88, Unc93b1, Tbk1, Irf3, Traf3, Irf7, Tlr3, Tlr8, Tlr9, Tlr7, Irak4, Irak1, Irak2, Traf6, Tlr1, Tlr2, Tlr6, Tlr4

Caption: TLR pathway variants and immune deficiencies. TLRs signal via MyD88-dependent or TRIF-dependent pathways. Activated MyD88 recruits IRAKs1/2/4, then TRAF6, and ultimately activates MAPKs and NF-κB resulting in the production of proinflammatory cytokines. Activated TRIF (via ligation of TLR3 or TLR4) binds to TRAF3 and TBK1, ultimately activating IRF3 and IRF7 to stimulate the production of interferons. TRIF also interacts with TRAF6 to stimulate MyD88-independent activation of MAPKs and NF-κB. Highlighted on the left are TLR signaling pathway players in which variants have been associated with specific inborn errors of immunity, as indicated. Created with BioRender.com accessed on 27 April 2021.
